Automatic matches of the figure's words to Homo sapiens gene names (unchecked): BAX, BCL2, CASP4, CASP12, CASP14, CASP1, CASP2, CASP3, CASP5, CASP6, CASP7, CASP8, CASP9, CASP10, PARP3, PARP1, PARP2, PARP4, PARP15, TIPARP, PARP14, PARP16, PARP6, PARP11, PARP12, PARP8, TNKS2, PARP9, PARP10, TNKS

Caption: Possible mechanisms of ERβ-induced apoptosis in tumor cells. Estrogen/ERβ signaling has been shown to regulate the apoptosis-related proteins IAP, BAX, caspase-3, and PARP, and to act on the NF-κB/BCL-2 signaling pathway to induce apoptosis in tumor cells. ERβ, estrogen receptor β; IAP, inhibitors of apoptosis proteins; PARP, Poly (ADP-ribose) polymerase 1.
Paper: Molecular mechanisms of estrogen receptor β-induced apoptosis and autophagy in tumors: implication for treating osteosarcoma. Zheng-ming Yang, et al. J Int Med Res. 2019 Oct;47(10):4644-4655. PMC6833400, F1
Pathway figure: Possible mechanisms of ERBeta-induced apoptosis in tumor cells
